Schematic representation of the cholinergic anti-inflammatory pathway
The vagal innervation of the gut and immune homeostasis. Gianluca Matteoli, et al. Gut. 2013 Aug;62(8):1214-1222. PMC3711371, F1

Schematic representation of the cholinergic anti-inflammatory pathway. During systemic inflammation, the central nervous system is activated via the circumventricular organs and by vagal afferents. After integration, this sensory input will trigger the efferent arm via the coeliac superior mesenteric ganglion modulating the immune response in the spleen. The activation of adrenergic neurones in the spleen leads to the release of norepinephrine that induces the release of acetylcholine by a subset of T cells. Acetylcholine interacts with α7nAChR expressed on cytokine producing macrophages reducing the release of tumour necrosis factor, IL-1, IL-18, HMGB1, and other cytokines. During intestinal inflammation the central nervous system is activated via the vagal afferents arm which will trigger activation of the vagal efferent arm directly contacting the myenteric neurones in the intestinal wall. Activation of enteric neurones induces the release of acetylcholine and possibly of other immune-modulatory neurotransmitters leading to the control of intestinal inflammation and restoring intestinal immune homeostasis.

Text mining of the figure suggests these Homo sapiens genes: FGFR3, ADRB2, HMGB1, FOXP3
